Protein glycosylation in Limosilactobacillus reuteri subsp. rodentium (strain DSM 17509 / CIP 109821 / 100-23) (Lactobacillus reuteri)

Class: Protein modification

Member: Glucosyltransferase 3, gene gtf3, UniProt B3XPQ7, EC 2.4.1.-
  Function: Required for polymorphic O-glycosylation of the serine-rich repeat protein in this bacteria. Catalyzes the second step in glycosylation by transferring glucose from UDP-glucose to the terminal GlcNAc moiety of the 3-O-(N-acetyl-alpha-D-glucosaminyl)-L-seryl-[protein] resulting from the first glycosylation step.
  Function: Part of the accessory SecA2/SecY2 system specifically required to export serine-rich repeat cell wall protein(s) encoded upstream in the same operon.
  Evidence for the pathway: experimental (PMID:30371779)
